Relations of Homo sapiens TMEM39B in Comparative Toxicogenomics Database, through Pathway Commons
Pathway Commons computed the links between genes from records about chemicals. Many just mean that two genes share a chemical or a treatment in the cited papers.

TMEM39B has its state changed by AQP7 [PMID 11972053, 32406909]; AQP9 [PMID 11972053, 19341753, 32406909]; AS3MT [PMID 28537708, 32406909]; CTSL [PMID 23968587, 32406909]; GSTO1 [PMID 16930657, 32406909]; PNP [PMID 12928150, 19248796, 32406909]; SLCO1B1 [PMID 16479312, 32406909].
TMEM39B is affected by 2-palmitoylglycerol [PMID 37199045]; all-trans-retinoic acid [PMID 33167477]; arsenite(3-) [PMID 32406909]; atrazine [PMID 22378314]; benzo[a]pyrene [PMID 27901495]; cisplatin [PMID 27392435]; crocidolite asbestos [PMID 29523930]; valproic acid [PMID 25979313, 28001369, 29154799]; vorinostat [PMID 27188386].
TMEM39B is in a complex with G3BP1.